Ortholog: negative elongation factor B
KEGG ortholog K15180
Symbol: COBRA1, NELFB

Pathways
- Viral life cycle - HIV-1 (map03250)

Functional classification
- KEGG Orthology (KO) > Brite Hierarchies > Protein families: genetic information processing > Transcription machinery
- Transcription machinery > Eukaryotic type > RNA polymerase II system > Other transcription-related factors > NELF complex

Genes in model organisms
- Homo sapiens (human): NELFB
- Mus musculus (house mouse): Nelfb
- Drosophila melanogaster (fruit fly): NELF-B
- Rattus norvegicus (rat): Nelfb
- Danio rerio (zebrafish): nelfb

References
- Yamaguchi Y et al. NELF, a multisubunit complex containing RD, cooperates with DSIF to repress RNA polymerase II elongation. Cell 97:41-51 (1999) PMID:10199401
